MNXR203190: reaction in the MetaNetX namespace

Reaction: 2,4-dimethylbenzaldehyde + H2O2 = 2,4-dimethylbenzyl alcohol + O2
Mass and charge balanced.

The same reaction in each source database:
- Rhea 80455: 2,4-dimethylbenzyl alcohol + O2 = 2,4-dimethylbenzaldehyde + H2O2
